Organism: Bos taurus
Type: enzyme
General function: Involved in nucleic acid binding

Associated metabolites
trans-Aconitic acid

Protein: DEK protein (gene DEK, UniProt A5PJQ1, BMDBP01797)